Organism: Homo sapiens
Location: Cell membrane; Multi-pass membrane protein
General function: Involved in G-protein coupled receptor protein signaling pathway
Specific function: This is one of the several different receptors for 5- hydroxytryptamine (serotonin), a biogenic hormone that functions as a neurotransmitter, a hormone, and a mitogen. This receptor mediates its action by association with G proteins that activate a phosphatidylinositol-calcium second messenger system
Domains: 7tm_1 (PF00001)

## Associated metabolites
Calcium; Olanzapine; Quetiapine; Tramadol (PMID 15105221, 16679816); Ziprasidone (PMID 14728084, 11103883, 7562537, 11132243, 16918396); Methysergide (PMID 11752352, 12555241); Cabergoline (PMID 18691132, 10641988, 20426763, 18992242); Ropinirole (PMID 18691132); Mirtazapine (PMID 14615872, 10762339, 9832994, 16433010, 11271412, 11752352); Loxapine (PMID 10991983); Pramipexole (PMID 18691132, 10641988); Promazine 5-sulfoxide (PMID 17139284, 17016423); Cyproheptadine (PMID 12498911); Lisuride (PMID 18691132, 9600588); Trazodone (PMID 7659770, 3039120); Apomorphine (PMID 18691132); Propiomazine (PMID 17139284, 17016423); Minaprine (PMID 17139284, 17016423, 1361012, 2975224); Doxepin (PMID 7855217, 309138); Nefazodone (PMID 16433010, 11752352); Pergolide (PMID 18703043, 18691132, 10641988); Dexfenfluramine (PMID 10353435, 11198050, 11489456, 11888565, 12678838); Bromocriptine (PMID 18703043, 18691132, 10641988); Aripiprazole (PMID 17848919); Chlorprothixene (PMID 17139284, 17016423); Clomipramine (PMID 9862411, 14501155, 1296670); Paliperidone (PMID 11132243); Yohimbine (PMID 8032658, 6136920); Methotrimeprazine (PMID 15701205); Sertindole (PMID 16925508, 11594443); Mianserin (PMID 11004734); Agomelatine (PMID 15289999)

## Gene Ontology
Component: membrane part; integral to membrane; intrinsic to membrane; cell part
Process: g-protein coupled receptor protein signaling pathway; cell surface receptor linked signaling pathway; signaling pathway; signaling

## References
PMID 15489334, PMID 15772651, PMID 10391209, PMID 11150294, PMID 1722404, PMID 10581480, PMID 7895773, PMID 8812491, PMID 9928237, PMID 16319069, PMID 7557992, PMID 10206230

Protein: 5-hydroxytryptamine receptor 2C (gene HTR2C, UniProt P28335, HMDBP02700); also called 5-HT-1C, 5-HT-2C, 5-HT1C, 5-HT2C, 5-HTR2C, 5-hydroxytryptamine receptor 1C, Serotonin receptor 2C